aldoxime degradation

Organisms with evidence: Pseudomonas chlororaphis subsp. chlororaphis, Rhodococcus rhodochrous, Escherichia coli str. K-12 substr. MG1655, Saccharomyces cerevisiae
Source: MetaCyc
The source copy stores no step order; order and directions below are inferred from shared metabolites.

Reactions in order:
1. E-pyridine-3-aldoxime => 3-cyanopyridine + H2O (EC 4.2.1.-; R312-RXN)
   enzyme: aldoxime dehydratase, gene not recorded
   enzyme: pyidine-3-aldoxime dehydratase [Pseudomonas chlororaphis], encoded by OxdA (Q7WSJ4); cofactors: heme b, Ca2+
2. 3-cyanopyridine + H2O => nicotinamide (EC 4.2.1.84; R313-RXN)
   enzyme: 3-cyanopyridine hydratase [Rhodococcus rhodochrous], encoded by nhhA (P21219) + nhhB (P21220); cofactors: Co2+
3. nicotinamide + H2O => ammonium + nicotinate (EC 3.5.1.19; NICOTINAMID-RXN)
   enzyme: nicotinamidase, gene not recorded
   enzyme: nicotinamide amidase [Pseudomonas chlororaphis], encoded by amdA (P27765)
   enzyme: nicotinamidase [Escherichia coli], encoded by pncA (b1768); inhibited by NAD+ (competitive); located in cytosol
   enzyme: nicotinamidase [Saccharomyces cerevisiae], encoded by PNC1 (YGL037C); inhibited by ADP (noncompetitive), β-nicotinamide D-ribonucleotide (competitive), ADP-D-ribose (noncompetitive), NAD+ (competitive)

Genes (6): OxdA, nhhA, nhhB, amdA, pncA, PNC1

Identifier: P345-PWY
Synonyms: aldoxime metabolism
Pathway class: Aromatic Compound Degradation
Expected taxonomic range: Fungi; Bacteria
Key reactions: aldoxime dehydratase
